EC 3.4.17.6: alanine carboxypeptidase

Class: Hydrolases (EC 3.-.-.-) > Acting on peptide bonds (peptidases) (EC 3.4.-.-) > Metallocarboxypeptidases (EC 3.4.17.-)
Reaction catalysed:
- Release of a C-terminal alanine from a peptide or a variety of pteroyl or acyl groups
Comments:
- Peptide can be replaced by a pteroyl group or variety of acyl groups.
- The enzyme from Corynebacterium equi also hydrolyzes N-benzoylglycine and N-benzoyl-L-aminobutyric acid.
- Formerly EC 3.4.12.11.

Swiss-Prot proteins (1 in 1 organisms):
- Geobacillus stearothermophilus (Bacillus stearothermophilus): P13722
